# VSIG10
Organism: Homo sapiens
Protein name: V-set and immunoglobulin domain-containing protein 10

Ligands in cell-cell communication lists:
IL6ST (Interleukin-6 receptor subunit beta): listed by Cellinker (via LIANA)